# NKX2-2 (NK2 homeobox 2)

Organism: Homo sapiens
Source: CollecTRI
Content: signed transcription factor to target gene interactions collected from curated and text-mined resources

Activated targets (6):
- ERMN (ermin): ExTRI, SIGNOR; PMID 21221725
- NKX6-1 (NK6 homeobox 1): GEREDB; PMID 16825303
- NPPA (natriuretic peptide A): TRRUST; PMID 14573514
- PLP1 (proteolipid protein 1): GEREDB; PMID 11526078
- SLIT1 (slit guidance ligand 1): GEREDB; PMID 19258013
- SULF1 (sulfatase 1): GEREDB; PMID 19258013

Targets with no sign in the literature, counted as activated by default (21):
- PRKCG (protein kinase C gamma): ExTRI; PMID 19145069
- REG3A (regenerating family member 3 alpha): ExTRI, NTNU curated; PMID 18192873
- SHH (sonic hedgehog signaling molecule): ExTRI; PMID 24968361
- PI3 (peptidase inhibitor 3): ExTRI; PMID 19145069
- GAST (gastrin): ExTRI; PMID 23940571
- CDKN1B (cyclin dependent kinase inhibitor 1B): ExTRI; PMID 19145069
- PPY (pancreatic polypeptide): NTNU curated; PMID 10940482
- LMX1B (LIM homeobox transcription factor 1 beta): ExTRI; PMID 19607821
- PAX1 (paired box 1): ExTRI; PMID 14504237
- CCND2 (cyclin D2): ExTRI; PMID 21059263
- CD52 (CD52 molecule): ExTRI, GEREDB, NTNU curated; PMID 19735946
- MBP (myelin basic protein): ExTRI; PMID 15695521, 19145069
- NKX2-2 (NK2 homeobox 2): ExTRI; PMID 14504237
- SIRT2 (sirtuin 2): ExTRI; PMID 21669943
- GHRL (ghrelin and obestatin prepropeptide): ExTRI; PMID 17355210, 19965928, 21856296
- ARX (aristaless related homeobox): ExTRI; PMID 21880149
- RAB34 (RAB34, member RAS oncogene family): ExTRI; PMID 17442700
- INS (insulin): GEREDB, Pavlidis2021; PMID 12426319, 15028719, 16461554
- LMX1A (LIM homeobox transcription factor 1 alpha): ExTRI; PMID 19607821
- AKT1 (AKT serine/threonine kinase 1): ExTRI; PMID 19145069
- SST (somatostatin): ExTRI; PMID 17355210, 21856296
